Pathway figure: Interplay between core components of molecular mechanisms controlling seed dormancy and germination with hormones and environmental signals
Paper: An Updated Overview on the Regulation of Seed Germination. Gerardo Carrera-Castaño, et al. Plants (Basel). 2020 Jun;9(6):703. PMC7356954, F1
Text mining of the figure suggests these Homo sapiens genes: ANO1, MECR, ABI3, GAST, ICE1, BIN2, TNFRSF14, TNFSF14, SCFD1, RGL2, GRHL3, DAG1, AR, AGXT, FH

Caption: Interplay between core components of molecular mechanisms controlling seed dormancy and germination with hormones and environmental signals. (A) Hormonal and molecular regulatory networks involved in dormancy and germination. DOG1 increases abscisic acid (ABA) sensitivity through sequestration of PP2Cs (AHG1/3) and genetically interacts with ABI3 to ensure ABA signaling during seed maturation and the establishment of dormancy. DOG1 expression is regulated by ethylene (ETH) signaling through the ETR1/ERF12 pathway and has an impact on dormancy release through the control of two antagonistic miRNAs. Other hormones such as auxin (AUX) by the ARF10/16 pathway and karrikins (KR) have a role in dormancy by altering ABA content or signaling. ABI5 plays a key role in ABA signaling to repress germination. ABI5 expression is upregulated under conditions unfavorable for germination by several TFs (ABA-related TFs or NF-YC3/4/9). Negative feedback by RAV1 and WRKY18/40/60 or conditions promoting germination counteract this upregulation. Also, other hormonal signaling pathways (gibberellins, GAs; brassinosteroids, BRs; cytokinins, CKs) interfere with ABI5-mediated transcription or stability through several regulatory proteins (DELLAs, ICE1, BES1, BIN2 or ARR4/5/6). (B) Effects of environmental factors on the regulation of seed dormancy and germination. PIL5 represses germination in the absence of light. It increases the ABA/GA balance partly through direct upregulation of SOM, DELLAs (RGA/GAI) and DAG1 transcription. ABI3/5 and DELLAs also participate in the upregulation of SOM gene transcription. Upon light perception, PIL5 activity is counteracted by different mechanisms mostly mediated by phytochromes (PhyB): increased degradation and reduced transcription in response to higher NO levels and reduced function through HFR1 competitive interaction. NO has also an effect on the stability of class VII ERFs, mediating their degradation and thus reducing ABI5 expression. In addition, activated Phys also reduce DELLA (RGL2) expression and increases its degradation by reducing the expression of circadian genes (RVE1/2). DOG1 integrates temperature cues to regulate dormancy release in fresh-harvested seeds. In dry seeds, SPT negatively regulates germination in the absence of low temperatures. SPT activates ABI5 and represses MFT expression. MFT induces dormancy in fresh seeds but promotes germination in AR seeds, and it is a convergence point between PIL5 and SPT regulation. Pathogen perception triggers DELLA-dependent and GA-independent ABI5 expression to block germination in anticipation of potential seedling damage. Drought and salinity stimulate ABA biosynthesis and induce ABI5 expression, a response mediated by HY5, RSM1 and AGL21 and counteracted by BBX21.
